SynGO synapse annotation of Ntrk3
GO-CAM causal activity model. Organism: Rattus norvegicus.
Rationale: Fig.4: TrkC and PTPσ Ectodomains Induce Excitatory Presynaptic and Postsynaptic Differentiation, Respectively. Experimental description: 7/11/2017 Pim - Species of cultured neurons is not explicitly stated in the paper. - Species of TrkC-Fc is rat species: "The cDNAs for full-length rat TrkCTK- ... were cloned by RT-PCR from a P11 rat brain cDNA library" Await species information ([e-mail address] , dd 7/11/2017) 8/11/2017 Pim - Authors responded: TrkC-Fc protein were purchased from R&D systems ( https://www.rndsystems.com/products/recombinant-human-trkc-fc-chimera-protein-cf_373-tc-cf ). Thus, it's a human TrkC. (We also used recombinant proteins of TrkCN366AT369A-Fc in Supplemental Figure S2. This mutated TrkC-Fc is based on rat TrkC (BC078844).) neuronal cultures, we used rat primary hippocampal neuron cultures. - The authors use a combination of rat cells, and human and rat TrkC. I annotate against the rat protein and cells.

Annotated activities:
1. activity of Ntrk3 [cell-based assay, confocal microscopy, over expression analysis: PMID 21262467]
   part of: regulation of presynapse assembly (occurs in glutamatergic synapse (part of hippocampal formation)) [PMID 21262467]

Gene products: Ntrk3